Peptidoglycan recycling in Neisseria meningitidis serogroup A / serotype 4A (strain DSM 15465 / Z2491)

Class: Cell wall biogenesis

Member: Anhydro-N-acetylmuramic acid kinase, gene anmK (NMA2111), UniProt Q9JSW1, EC 2.7.1.170
  1,6-anhydro-N-acetyl-beta-muramate + ATP + H2O = N-acetyl-D-muramate 6-phosphate + ADP + H(+) [RHEA:24952]
  Evidence for the pathway: by sequence model
Member: Beta-hexosaminidase, gene nagZ (NMA0708), UniProt Q9JVT3, EC 3.2.1.52
  Hydrolysis of terminal non-reducing N-acetyl-D-hexosamine residues in N-acetyl-beta-D-hexosaminides.
  Location: Cytoplasm
  Function: Plays a role in peptidoglycan recycling by cleaving the terminal beta-1,4-linked N-acetylglucosamine (GlcNAc) from peptide-linked peptidoglycan fragments, giving rise to free GlcNAc, anhydro-N-acetylmuramic acid and anhydro-N-acetylmuramic acid-linked peptides.
  Evidence for the pathway: by sequence model
